KRT14 (keratin 14)
Signalling relations curated in SPIKE. Organism: Homo sapiens.

Interacts with: APC (Y2H) [PMID 20936779]; EGFR (Y2H) [PMID 17145710]